Canonical PI3K and MAPK pathway activation determined by reverse phase protein arrays and compared between GBM subclasses: Proneural (P, purple, n=55) and Mesenchymal (M, red, n=45)
The Somatic Genomic Landscape of Glioblastoma. Cameron W. Brennan, et al. Cell. ;155(2):462-477. PMC3910500, Figure 6

Canonical PI3K and MAPK pathway activation determined by reverse phase protein arrays and compared between GBM subclasses: Proneural (P, purple, n=55) and Mesenchymal (M, red, n=45). Activation/expression levels are plotted for principal signaling nodes of the MAPK (phospho-MEK and phospho-p90RSK), PI3 kinase (pS473-Akt) and mTOR (TSC1/2, phospho-mTOR, p235/236 S6, phospho-4EBP1 and EIF4E) pathways (p-values, two-tailed T-test). Mesenchymal tumors showed increased activation of the MAPK pathway (evidenced by higher levels of phospho-MEK and downstream phospho-p90RSK) and decreased levels of phospho-ERK inhibitory target TSC2. In contrast, proneural tumors showed relatively elevated expression and activation of members of the PI(3) kinase pathway including Akt PDK1 target site threonine 308 (p=0.01, not shown) and Akt mTORC2 target site (serine 473). Phospho-ERK levels were not significantly different between these two subtypes.

Text mining of the figure suggests these Homo sapiens genes: IRS1, PDK1, TSC2, TSC1, EIF4E
